MNXR123700: 4alpha-methyl-cholesta-8-enol 4-hydroxylase

Reaction: 4alpha-hydroxymethyl-5alpha-cholest-8-en-3beta-ol + 2 an oxidized b-type cytochrome + H2O = 2 a reduced b-type cytochrome + O2 + 4alpha-methyl-5alpha-cholest-8-en-3beta-ol
Not balanced or not checked.
Compounds:
- 4alpha-hydroxymethyl-5alpha-cholest-8-en-3beta-ol (MNXM726097; chebi:87053), C28H48O2, charge 0, SMILES CC(C)CCC[C@@H](C)[C@H]1CC[C@H]2C3=C(CC[C@]12C)[C@@]1(C)CC[C@H](O)[C@@H](CO)[C@@H]1CC3
- an oxidized b-type cytochrome (MNXM726594; metacycM:Cytochromes-B-Oxidized), C34H30FeN4O4*, charge -1, SMILES [*][Fe-]123N4C5=CC6=[N+]1C(=CC1=C(C=C)C(C)=C(C=C7C(C)=C(CCC(=O)[O-])C(=[N+]72)C=C4C(CCC(=O)[O-])=C5C)N13)C(C)=C6C=C
- H2O (WATER; mnx:WATER), H2O, charge 0, SMILES [H]O[H]
- a reduced b-type cytochrome (MNXM726611; metacycM:Cytochromes-B-Reduced), C34H30FeN4O4*, charge -2, SMILES [*][Fe-2]123N4C5=CC6=[N+]1C(=CC1=C(C=C)C(C)=C(C=C7C(C)=C(CCC(=O)[O-])C(=[N+]72)C=C4C(CCC(=O)[O-])=C5C)N13)C(C)=C6C=C
- O2 (MNXM735438; chebi:15379), O2, charge 0, SMILES O=O
- 4alpha-methyl-5alpha-cholest-8-en-3beta-ol (MNXM736087; chebi:87051), C28H48O, charge 0, SMILES CC(C)CCC[C@@H](C)[C@H]1CC[C@H]2C3=C(CC[C@]12C)[C@@]1(C)CC[C@H](O)[C@@H](C)[C@@H]1CC3

The same reaction in each source database:
- MetaCyc RXN66-20 (4alpha-methyl-cholesta-8-enol 4-hydroxylase): 4alpha-methyl-5alpha-cholesta-8-en-3-ol + dioxygen + 2 a ferrocytochrome b5 + 2 H+ => 4alpha-hydroxymethyl-5alpha-cholesta-8-en-3beta-ol + H2O + 2 a ferricytochrome b5
